GBAP
KEGG compound C21246
Also called: Gelatinase biosynthesis-activating pheromone

Properties:
* Sequence: Gln Asn Ser Pro Asn Ile Phe Gly Gln Trp Met (Ester bridge: 3-11)
* Type: Peptide
* Organism: Enterococcus faecalis [EFA:EF1821]

Pathways:
* Quorum sensing (map02024)

Cross-references:
* PubChem: 316933526
